MNXR105817: Y+LAT2 Utilized transport

Reaction: Na(+) (MNXM27) [side 1] + L-isoleucine (MNXM728337) [side 1] + L-cysteine (MNXM738068) [side 2] = Na(+) (MNXM27) [side 2] + L-isoleucine (MNXM728337) [side 2] + L-cysteine (MNXM738068) [side 1]
Mass and charge balanced. Transport between compartments.

The same reaction in each source database:
- BiGG r1905 (Y+LAT2 Utilized transport): L-Isoleucine [cytosol] + Sodium [cytosol] + L-Cysteine [extracellular] = L-Cysteine [cytosol] + L-Isoleucine [extracellular] + Sodium [extracellular]
- VMH r1905: Sodium [extracellular] + L-cysteine [cytosol] + L-isoleucine [extracellular] => Sodium [cytosol] + L-cysteine [extracellular] + L-isoleucine [cytosol]
